MNXR95337: Acyl-CoA: diacylglycerol acyltransferase (18:4(5Z,9Z,12Z,15Z))

Reaction: 1,2-Diacyl-sn-glycerol (1-octadecanoyl,2-(9Z)-octadecenoyl, 18:0/18:1(9Z)) (MNXM145575) + Coniferonyl-coa (MNXM145706) = Triacylglycerol (18:0/18:1(9Z)/18:4(5Z,9Z,12Z,15Z)) (MNXM146638) + CoA (MNXM727276)
Not balanced or not checked.

The same reaction in each source database:
- BiGG ACOADAGAT1801819Z1845Z9Z12Z15Z (Acyl-CoA: diacylglycerol acyltransferase (18:4(5Z,9Z,12Z,15Z))): Coenzyme A + Triacylglycerol (18:0/18:1(9Z)/18:4(5Z,9Z,12Z,15Z)) = 1,2-Diacyl-sn-glycerol (1-octadecanoyl,2-(9Z)-octadecenoyl, 18:0/18:1(9Z)) + Coniferonyl-coa
- ModelSEED rxn34816 (acyl-CoA: diacylglycerol acyltransferase (18:4(5Z,9Z,12Z,15Z)); R_ACOADAGAT1801819Z1845Z9Z12Z15Z): 1,2-Diacyl-sn-glycerol (1-octadecanoyl,2-(9Z)-octadecenoyl, 18:0/18:1(9Z)) + coniferonyl-coa = CoA + Triacylglycerol (18:0/18:1(9Z)/18:4(5Z,9Z,12Z,15Z))
